MNXR184527: aminopeptidase S

Reaction: a proteinogenic amino acid (MNXM1075) + N-Terminal amino acid (MNXM729030) = Aminopeptidase-S-Substrates (MNXM1091390) + H2O (WATER)
Not balanced or not checked.
Compounds:
- a proteinogenic amino acid (MNXM1075; metacycM:Amino-Acids-20), C2H4NO2*, charge 0, SMILES [*][C@H]([NH3+])C(=O)[O-]
- N-Terminal amino acid (MNXM729030; keggC:C01076), C2H3NO*2, charge 0, SMILES [*]C(=O)[C@H]([*])N
- Aminopeptidase-S-Substrates (MNXM1091390; seedM:cpd36351), C4H6N2O2*3, charge 1, SMILES [*]C(=O)[C@H]([*])NC(=O)[C@H]([*])[NH3+]
- H2O (WATER; mnx:WATER), H2O, charge 0, SMILES [H]O[H]
EC numbers: 3.4.11.24 (aminopeptidase S)

The same reaction in each source database:
- ModelSEED rxn42290: H2O + Aminopeptidase-S-Substrates = N-Terminal amino acid + Amino-Acids-20
